# Cobalamin transport and metabolism
KEGG network variation map nt06538, Homo sapiens
Category: Pathway view; Cofactor/vitamin metabolism

[Members]
* Cobalamin (Vitamin B12) absorption (N01806): R-Cbl -- CBLIF -- CUBAM -> (R-Cbl+CBLIF)+CUBAM -> R-Cbl(endosome)+CBLIF
* Transfer of cobalamin to the portal blood (N01807): R-Cbl(lysosome) -- LMBRD1+ABCD4 -> R-Cbl(cyto) -- ABCC1 -> R-Cbl(ECM)+TCN2 -- CD320
* Intracellular processing of cobalamin (reduction) (N01808): R-cbl(III) -- MMACHC -> Cbl(II)
* Mutation-caused epigenetic silencing of MMACHC (N01809): PRDX1* =| MMACHC
* Regulation of MMACHC expression (N01810): (THAP11+HCFC1+ZNF143) => MMACHC
* N01811: 
* Cobalamin loading and activation of MTR (N01812): Cbl(II) -- MMADHC -- MTR -> MTR-Cbl(II) -- MTRR -> MTR-MeCbl(III)

[Diseases]
* Vitamin B12 deficiency anaemia (H01277)
* Methylmalonic aciduria and homocystinuria (H02221)
* Methylmalonic aciduria (H00174)
* Homocystinuria (H00183)

[Cross-references]
* PATH: hsa04980
